# limit dextrinase
EC 3.2.1.142
Class: Hydrolases > Glycosylases > Glycosidases, i.e. enzymes that hydrolyse O- and S-glycosyl compounds
Systematic name: dextrin 6-alpha-glucanohydrolase
Also called: R-enzyme; amylopectin-1,6-glucosidase; dextrin alpha-1,6-glucanohydrolase

Reaction:
  Hydrolysis of (1->6)-alpha-D-glucosidic linkages in alpha- and beta-limit dextrins of amylopectin and glycogen, and in amylopectin and pullulan

Comment:
  Plant enzymes with little or no action on glycogen. Action on amylopectin is incomplete, but action on alpha-limit dextrins is complete. Maltose is the smallest sugar it can release from an alpha-(1->6)-linkage.

Orthologs:
  limit dextrinase (LDA, K28929): Arabidopsis LDA

History:
  EC 3.2.1.142 created 2000

References:
  Gordon RW et al. The limit dextrinase of the broad bean (Vicia faba). Carbohydr Res 42:125-134 (1975)
  Manners DJ. Observations on the specificity and nomenclature of starch debranching enzymes. J Appl Glycosci 44:83-85 (1997)
